Ortholog: beta-1,4-glucuronyltransferase 1
KEGG ortholog K21032
Symbol: B4GAT1
EC: 2.4.1.-

Reactions catalysed
- G13095 + UDP-D-glucuronate <=> G13096 + UDP (R12296)

Pathways
- Mannose type O-glycan biosynthesis (map00515)
- Metabolic pathways (map01100)

Modules
- O-glycan biosynthesis, mannose type (core M3) (M00872)

Diseases
- Muscular dystrophy-dystroglycanopathy type A (H00120)
- Muscular dystrophy-dystroglycanopathy (H02307)

Functional classification
- KEGG Orthology (KO) > Brite Hierarchies > Protein families: metabolism > Glycosyltransferases
- Glycosyltransferases > Glycan extension > O-Glycan
- Glycosyltransferase reactions [br08203.html] > Glucuronyltransferase reactions

Genes in model organisms
- Homo sapiens (human): B4GAT1
- Mus musculus (house mouse): B4gat1
- Drosophila melanogaster (fruit fly): CG3253
- Caenorhabditis elegans (nematode): bgnt-1.4, bgnt-1.5
- Rattus norvegicus (rat): B4gat1
- Danio rerio (zebrafish): b4gat1

Cross-references
- CAZy: GT49

References
- Praissman JL et al. B4GAT1 is the priming enzyme for the LARGE-dependent functional glycosylation of alpha-dystroglycan. Elife 3:e03943 (2014) doi:10.7554/eLife.03943
